Optimizing treatments for lymphangioleiomyomatosis
Optimizing treatments for lymphangioleiomyomatosis. Angelo M Taveira-DaSilva, et al. Expert Rev Respir Med. ;6(3):267-276. PMC3429940, Figure 1

Growth factors stimulate the MAPK and insulin signaling pathways, leading to TSC2 phosphorylation and inactivation. TSC1/2 negatively regulates mTORC1 (containing raptor, DEPTOR, mLST8 and PRAS40) through its actions on Rheb, while it positively regulates mT0RC2 (containing rictor, protor [protein observed with rictor-1], mSini, mLST8 and DEPTOR). The insulin signaling pathway can activate mTORC1 without TSC1/2 involvement by Akt-catalyzed phosphorylation of PRAS40, an inhibitor of mTORC1, thereby relieving the inhibition. Similarly, the MAPK signaling pathway can activate mTORC1 without TSC1/2 involvement via RSK-cataiyzed phosphoryiation of raptor, a component of the mTORC1 complex, leading to mTORC1 activation. Activation of mTORC1 leads to protein translation and to a negative feedback loop on the insulin and MAPK signaling pathways. In the presence of amino acids, the Rag GTPase heterodimers promote the localization of mTORC1 to cellular compartments containing Rheb, thereby facilitating mTORC1 activation. In conditions of low cellular energy or hypoxia, AMPK phosphorylates and activates TSC2, while hypoxia increases the transcription of REDD1, which also activates TSC2, leading to inhibition of translation. Activation of the mTORC1 pathway leads to increases in HIF1α levels, probably by increasing translation of HIF1α. HIF1a activates genes related to hypoxia, such as VEGF. TSC2 binds p27KIP1, a cyclin-dependent kinase inhibitor, stabilizing it and resulting in inhibition of cell cycle progression. mT0RC2 may have a role in actin dynamics, through activation of PKCα and Rac and Rho GTPases. Sirolimus (rapamycin) inhibits mTORCI, while CI-1040 is a MAPK/ERK inhibitor. Roscovitine is an inhibitor of CDK2, whereas sorafenib is an inhibitor of VEGFR. Simvastatin is an inhibitor of Rho GTPases. IFN-β works with TSC2 to inhibit cell proliferation, probably through cell cycle arrest and apoptosis induction. 4E-BP1: Factor 4E-binding protein 1; Akt: Protein kinase B; AMPK: AMP-activated kinase; CDK2: Cyclin-dependent kinase 2; DEPTOR: Dishevelled, Egl-1O and pleckstrin domain-containing protein 6; ERK: Extracellular signal-regulated kinase; HIF1α: hypoxia-inducible factor 1, α subunit; MAPK: Mitogen-activated protein kinase; MEK: MAPK/ERK kinase; mTOR: Mammalian target of rapamycin; PI3K: Phosphoinositide-3-kinase; PDK1: Phosphoinositide-dependent protein kinase 1; PKCα: Protein kinase C α; PRAS40: Proline-rich AKT substrate of 40 kDa; Rac: Rac GTPase-activating protein; Rag: Ras-related small GTP-binding protein; Raptor: Regulatory-associated protein of mTOR; REDD1: Regulated in the development and DNA damage response 1; Rheb GAP: Ras homolog enriched in brain GTPase-activating protein; Rictor: Rapamycin-insensitive companion of mTOR; RSK: p90 ribosomal S6 kinase; S6K1: S6 kinase 1; TSC: Tuberous sclerosis complex; VEGFR: VEGF receptor.

Possible Homo sapiens genes, matched automatically to the figure's text: TSC1, PDK1, TSC2, CDK2, RHEB, RHO, HIF1A
